Olfr887 (MGI:MGI:3030721)
GO-CAM causal activity model. Organism: Mus musculus.

Annotated activities:
- Or8b39 acts causally upstream of or within G protein-coupled receptor signaling pathway [sequence alignment: PMID 14611657]
- Or8b39 acts causally upstream of or within sensory perception of smell [sequence alignment: PMID 14611657]
- Or8b39 has olfactory receptor activity [sequence alignment: PMID 14611657]
Other statements:
- Or8b39 (located in membrane) [sequence alignment: PMID 14611657]